Alpi (MGI:MGI:1924018)
Organism: Mus musculus
Type: Gene Ontology causal activity model

Annotated activities:
- Alpi acts causally upstream of or within cellular response to BMP stimulus [PMID 21324897]